MNXR198315: Fatty Acid Beta Oxidation Trans (C18:2->C16:2), Mitochondrial

Reaction: NADH + acetyl-CoA + FADH2 + (7E,10E)-hexadecadienoyl-CoA(4-) + 3 H(+) = FAD + CoA + (9Z,12Z)-octadecadienoyl-CoA + NAD(+) + H2O
Mass and charge balanced.
Compounds:
- NADH (MNXM10; chebi:57945), C21H27N7O14P2, charge -2, SMILES NC(=O)C1=CN([C@@H]2O[C@H](COP(=O)([O-])OP(=O)([O-])OC[C@H]3O[C@@H](N4C=NC5=C4N=CN=C5N)[C@H](O)[C@@H]3O)[C@@H](O)[C@H]2O)C=CC1
- acetyl-CoA (MNXM1104266; chebi:57288), C23H34N7O17P3S, charge -4, SMILES CC(=O)SCCNC(=O)CCNC(=O)[C@H](O)C(C)(C)COP(=O)([O-])OP(=O)([O-])OC[C@H]1O[C@@H](N2C=NC3=C2N=CN=C3N)[C@H](O)[C@@H]1OP(=O)([O-])[O-]
- FADH2 (MNXM1105762; chebi:58307), C27H33N9O15P2, charge -2, SMILES CC1=CC2=C(C=C1C)N(C[C@H](O)[C@H](O)[C@H](O)COP(=O)([O-])OP(=O)([O-])OC[C@H]1O[C@@H](N3C=NC4=C3N=CN=C4N)[C@H](O)[C@@H]1O)C1=C(N2)C(=O)NC(=O)N1
- (7E,10E)-hexadecadienoyl-CoA(4-) (MNXM1372158; chebi:234204), C37H58N7O17P3S, charge -4, SMILES CCCCC/C=C/C/C=C/CCCCCC(=O)SCCNC(=O)CCNC(=O)[C@H](O)C(C)(C)COP(=O)([O-])OP(=O)([O-])OC[C@H]1O[C@@H](N2C=NC3=C2N=CN=C3N)[C@H](O)[C@@H]1OP(=O)([O-])[O-]
- H(+) (MNXM1; mnx:PROTON), H, charge 1, SMILES [H+]
- FAD (MNXM1364149; chebi:57692), C27H33N9O15P2, charge 0, SMILES CC1=CC2=C(C=C1C)N(C[C@H](O)[C@H](O)[C@H](O)COP(=O)(O)OP(=O)(O)OC[C@H]1O[C@@H](N3C=NC4=C3N=CN=C4N)[C@H](O)[C@@H]1O)C1=NC(=O)NC(=O)C1=N2
- CoA (MNXM727276; chebi:57287), C21H32N7O16P3S, charge -4, SMILES CC(C)(COP(=O)([O-])OP(=O)([O-])OC[C@H]1O[C@@H](N2C=NC3=C2N=CN=C3N)[C@H](O)[C@@H]1OP(=O)([O-])[O-])[C@@H](O)C(=O)NCCC(=O)NCCS
- (9Z,12Z)-octadecadienoyl-CoA (MNXM735506; chebi:57383), C39H62N7O17P3S, charge -4, SMILES CCCCC/C=C\C/C=C\CCCCCCCC(=O)SCCNC(=O)CCNC(=O)[C@H](O)C(C)(C)COP(=O)([O-])OP(=O)([O-])OC[C@H]1O[C@@H](N2C=NC3=C2N=CN=C3N)[C@H](O)[C@@H]1OP(=O)([O-])[O-]
- NAD(+) (MNXM8; chebi:57540), C21H26N7O14P2, charge -1, SMILES NC(=O)C1=CC=C[N+]([C@@H]2O[C@H](COP(=O)([O-])OP(=O)([O-])OC[C@H]3O[C@@H](N4C=NC5=C4N=CN=C5N)[C@H](O)[C@@H]3O)[C@@H](O)[C@H]2O)=C1
- H2O (WATER; mnx:WATER), H2O, charge 0, SMILES [H]O[H]

The same reaction in each source database:
- BiGG FAOXTC182TC162m (Fatty Acid Beta Oxidation Trans (C18:2->C16:2), Mitochondrial): Acetyl-CoA + Flavin adenine dinucleotide reduced + H+ + Nicotinamide adenine dinucleotide - reduced + Trans7,10-Hexadecadienoyl Coenzyme A = Coenzyme A + Flavin adenine dinucleotide oxidized + H2O H2O + Nicotinamide adenine dinucleotide + Linoelaidyl coenzyme A
